A compound

Properties:
  Formula: C6H17N3
  Exact mass: 131.1422
  Mol weight: 131.22

Reactions:
  S-Adenosylmethioninamine + 1,3-Diaminopropane <=> 5'-Methylthioadenosine + this compound + H+ (R03271, EC 2.5.1.23)
  Carboxynorspermidine <=> this compound + CO2 (R09082, EC 4.1.1.96)
  S-Adenosylmethioninamine + this compound <=> 5'-Methylthioadenosine + Norspermine + H+ (R11088, EC 2.5.1.126)

Pathways:
  Arginine and proline metabolism (map00330)
  Metabolic pathways (map01100)

Name of this compound: Norspermidine
KEGG compound C03375
Also called: Bis(3-aminopropyl)amine; 3,3'-Iminobispropylamine

Cross-references:
  CAS: 56-18-8
  PubChem: 6210
  ChEBI: 16841
  PDB-CCD: NSD[PDBj]
  J-GLOBAL: J9.891D
